Organism: Pelodictyon phaeoclathratiforme (strain DSM 5477 / BU-1)

Member: Cobyric acid synthase, gene cobQ (Ppha_1264), UniProt B4SH62
  Function: Catalyzes amidations at positions B, D, E, and G on adenosylcobyrinic A,C-diamide. NH(2) groups are provided by glutamine, and one molecule of ATP is hydrogenolyzed for each amidation.
  Evidence for the pathway: by sequence model

Sub-pathway: adenosylcobalamin from cob(II)yrinate a,c-diamide
Step 7 of 7: Adenosylcobinamide-GDP ribazoletransferase, gene cobS (Ppha_1295), UniProt B4SH93, EC 2.7.8.26
  alpha-ribazole + adenosylcob(III)inamide-GDP = adenosylcob(III)alamin + GMP + H(+) [RHEA:16049]
  alpha-ribazole 5'-phosphate + adenosylcob(III)inamide-GDP = adenosylcob(III)alamin 5'-phosphate + GMP + H(+) [RHEA:23560]
  Cofactors: Mg(2+)
  Location: Cell inner membrane; Multi-pass membrane protein
  Evidence for the pathway: by sequence model

Pathway: adenosylcobalamin biosynthesis (cofactor biosynthesis) in Pelodictyon phaeoclathratiforme (strain DSM 5477 / BU-1).
